Pathway figure: CsA can influence cell survival through calcineurin-dependent and calcineurin-independent pathways
Paper: Cyclosporin A enhances neural precursor cell survival in mice through a calcineurin-independent pathway. Nadia Sachewsky, et al. Dis Model Mech. 2014 Aug;7(8):953-961. PMC4107324, F1

Caption: CsA can influence cell survival through calcineurin-dependent and calcineurin-independent pathways. CsA and FK506 are calcineurin blockers, but they bind different cytosolic proteins called cyclophilin and FKBP, respectively. Calcineurin inhibition can prevent cell death through a BAD and/or NOS pathway. First, dephosphorylated BAD protein is pro-apoptotic and initiates apoptosis. It binds and blocks anti-apoptotic proteins (Bcl-2 and Bcl-xL) and prevents them from stopping apoptosis. Bcl-2 and Bcl-xL proteins inhibit cytochrome c release through the mitochondrial pore and therefore inhibit the activation of the cytoplasmic caspase cascade caused by cytochrome c release. Alternatively, dephosphorylated nNOS produces nitric oxide. Nitric oxide can interact with superoxide anion to form peroxynitrate, which interacts with either DNA or proteins via oxidative reactions that can trigger oxidative injury and necrosis or apoptosis. CsA can also influence cell survival through a calcineurin-independent pathway. MPTP is a protein pore formed in the inner membrane of the mitochondria that can lead to mitochondrial swelling and cell death through apoptosis or necrosis. The pore is formed by ANT, PiC, VDAC and CyP D. The pore opening raises the permeability of the mitochondrial inner membrane and allows influx of cytosolic molecules into the mitochondrial matrix, increases matrix volume, disrupts membrane potential and ATP synthesis and causes loss of cytochrome C, a component of the electron transport chain. CyP D regulates pore opening and CsA binds and inhibits CyP D. NIM811 blocks CyP D without affecting calcineurin. ANT, adenine nucleotide translocase; BAD, Bcl-2-associated death promotor; Bcl-xL, B-cell lymphoma-extra large; Bcl-2, B-cell lymphoma 2; CyP A, cyclophilin A; CyP D, cyclophilin D; MPTP, mitochondrial permeability transition; VDAC, voltage-dependent anion channel.
